# Gal-alpha1->3Gal-beta1->3GlcNAc-beta1->3LacCer
KEGG compound C22481
Also called: Gal-alpha1->3Gal-beta1->3GlcNAc-beta1->3Gal-beta1->4Glc-beta1->1'Cer

Properties:
- Formula: C51H89N2O28R

Pathways:
- Glycosphingolipid biosynthesis - lacto and neolacto series (map00601)
- Metabolic pathways (map01100)

Comment:
- Same as: G00038

Cross-references:
- PubChem: 497619840
